ARHGEFs (Rho guanine nucleotide exchange factor ors)
Signalling relations curated in SPIKE. Organism: Homo sapiens.
The encoded proteins belongs to a subfamily of cytoplasmic proteins that activate the Ras-like family of Rho proteins by exchanging bound GDP for GTP. It may form a complex with G proteins and stimulate Rho-dependent signals. This proteins are activated by PI3-kinase.

Family with members: ARHGEF7, ARHGEF6, ARHGEF4, ARHGEF3, ARHGEF5, ARHGEF33, ARHGEF15, ARHGEF10, ARHGEF28, ARHGEF35, AKAP13, MCF2L2, ARHGEF2, ARHGEF9, ARHGEF16, ARHGEF38, ARHGEF18, ARHGEF17, NET1, ARHGEF26, ARHGEF19, ARHGEF37, FGD1, ARHGEF11, ARHGEF40, ARHGEF12, FARP1, ARHGEF25, ARHGEF10L, ARHGEF1
Member of: GEFs (family)